RPL3P7 (Homo sapiens): relations recorded in Comparative Toxicogenomics Database

RPL3P7 is affected by chloropicrin [PMID 26352163].